Reaction: H2O + Ac-Arg-Pro-Pro-Gly-Phe-Ser-Pro-Phe-Arg <-> Ser-Pro-Phe-Arg + Ac-Arg-Pro-Pro-Gly-Phe (SABIO-RK)
MetaNetX Reaction: MNXR172344

Mus musculus: meprin A (EC 3.4.24.18).
  - H2O + Ac-Arg-Pro-Pro-Gly-Phe-Ser-Pro-Phe-Arg => Ac-Arg-Pro-Pro-Gly-Phe + Ser-Pro-Phe-Arg; rate law Michaelis-Menten; pH 8.7; Km(Ac-Arg-Pro-Pro-Gly-Phe-Ser-Pro-Phe-Arg) 0.000593 M, concentration(unknown compound) 1.6e-08 M, kcat/Km(Ac-Arg-Pro-Pro-Gly-Phe-Ser-Pro-Phe-Arg) 9.2e+04 M^-1 s^-1, kcat 54.3 s^-1
Also curated for: Mus musculus EC 3.4.24.18 meprin A (PMID 1883833).